Relations of Homo sapiens CLHC1 in Comparative Toxicogenomics Database, through Pathway Commons

CLHC1 is affected by aflatoxin B1 [PMID 27153756]; aflatoxin M1 [PMID 30928695]; all-trans-retinoic acid [PMID 33167477]; atrazine [PMID 22378314]; avobenzone [PMID 31016361]; benzo[a]pyrene [PMID 27901495]; cisplatin [PMID 27392435]; copper(II) sulfate [PMID 19549813]; cyclosporin A [PMID 20106945, 25562108]; methyl methanesulfonate [PMID 23649840]; quinolin-8-ol [PMID 21632981]; sodium arsenite [PMID 34032870]; valproic acid [PMID 23179753, 25979313, 29154799].